Regulated entity: F2
Type: protein
Organism: Homo sapiens
Identifier: P00734
Protein name: Prothrombin

Curated causal relations that act on it:
- GGCX (Vitamin K-dependent gamma-carboxylase) up-regulates the activity of F2 by carboxylation at Glu72 (CSYEEAFeALESSTA), Glu49 (RRANTFLeEVRKGNL), Glu50 (RANTFLEeVRKGNLE), Glu75 (EEAFEALeSSTATDV), Glu59 (RKGNLEReCVEETCS), Glu69 (EETCSYEeAFEALES), Glu68 (VEETCSYeEAFEALE), Glu57 (EVRKGNLeRECVEET), Glu62 (NLERECVeETCSYEE), Glu63 (LERECVEeTCSYEEA).
  Evidence (PMID 10556651; in vitro): We analyzed the number of glutamic acid (Glu) residues and their positions in the Gla domain (GD) of DCP to investigate the gamma-carboxylation mechanism of VK-dependent carboxylase. Several DCPs were found in each subject studied. The 10 Gla residues of human prothrombin were carboxylated in order from the N-terminal (residues 26, 25, 16, 29, 20, 19, 14, 32, 7 and 6) In the absence of VK or in the presence of VK antagonists, hepatic VKdependent carboxylase activity is inhibited and des-g-carboxyprothrombin (abnormal prothrombin or PIVKA; protein induced by vitamin K antagonist, prothrombin) is released into the blood.
  Evidence (PMID 31226734; Homo sapiens): Thus, vitamin K acts as a cofactor for GGCX via the vitamin K cycle and exerts physiological effects through its regulation of VKDPs [29]. More than 20 VKDPs have been found. Osteocalcin promotes bone formation, and blood coagulation factors II, VII, IX, and X activate blood coagulation. Matrix Gla protein suppresses cardiovascular calcification, and brain-expressed Gas 6 promotes neural differentiation [29]. GGCX is an enzyme that converts glutamic acid (Glu) residues to Gla residues, so that the Gla-containing proteins can exert various physiological actions such as blood coagulation and bone formation.
- F10 (Coagulation factor X) up-regulates the activity of F2 by cleavage.
  Evidence (PMID 25769543; Mus musculus, blood plasma): The present data point to key roles of FVIII and FIX in FX activation at the site of a platelet thrombus by supporting: (i) thrombin generation, (ii) thrombus growth and platelet phosphatidylserine exposure, and (iii) fibrin formation at the platelet surface. The likely mechanism is that tenase activity via FVIIIa and FIXa, which is confined to the sites of platelet thrombi, generates FXa that directly catalyzes the conversion of prothrombin into thrombin.
- Factor Va-Xa (complex: F10, F5) up-regulates the activity of F2 by cleavage.
  Evidence (PMID 11983337): This activation is accomplished at a physiologically relevant rate by the prothrombinase complex, a macromolecular association of the serine protease factor Xa (fXa) with its cognate cofactor, factor Va (fVa), and substrate, prothrombin Factor Va Increases the Affinity of Factor Xa for Prothrombin
- SERPINA1 (Alpha-1-antitrypsin) down-regulates the activity of F2 by binding.
  Evidence (PMID 17635716; Homo sapiens, blood plasma): Alpha1PI, historically known as alpha1-antitrypsin, is a 51 kDa, 394 amino acid glycoprotein, synthesized in the liver, circulating at c. 1.3 mg mL-1 with a half-life of 4.5 days
- bivalirudin (chemical) down-regulates the activity of F2 by chemical inhibition.
  Evidence (PMID 1290488; in vitro): These data demonstrate that hirulog-1 is a specific inhibitor of thrombin forms with high fibrinogen-procoagulant activities and that its Arg-3-Pro-4 bond is slowly cleaved by these thrombin forms.
- dabigatran (chemical) down-regulates F2 by chemical inhibition.
  Evidence (Other; Homo sapiens; Selleck)
- SERPINC1 (Antithrombin-III) down-regulates the activity of F2 by cleavage.
  Evidence (PMID 31030036): Antithrombin (AT), a member of the serine protease inhibitor (SERPIN) superfamily, is a major circulating inhibitor of blood coagulation proteases such as factor (F) IIa (known as thrombin), FXa and, to a lesser extent, FIXa, FXIa and FXIIa. SERPINC1, which encodes AT in humans, is located on chromosome 1q25.1